# bla regulator protein blaR1
KEGG ortholog K02172
Symbol: blaR1

Pathways:
  beta-Lactam resistance (map01501)

Modules:
  beta-Lactam resistance, Bla system (M00627)

Functional classification:
  KEGG Orthology (KO) > Brite Hierarchies > Protein families: metabolism > Peptidases and inhibitors
  KEGG Orthology (KO) > Brite Hierarchies > Protein families: signaling and cellular processes > Antimicrobial resistance genes
  Peptidases and inhibitors > Metallo peptidases > Family M56
  Antimicrobial resistance genes > Gene sets > beta-Lactam resistance modules > beta-Lactam resistance, Bla system

Genes in model organisms:
  Mycobacterium tuberculosis H37Rv: blaR

Cross-references:
  COG: COG4219 COG2602
